YNCL0007W (SGD:S000006704)
Organism: Saccharomyces cerevisiae S288C
Type: Gene Ontology causal activity model

Annotated activities:
- YNCL0007W acts in translational elongation [curator inference: PMID 9023104]
- YNCL0007W has triplet codon-amino acid adaptor activity [match to sequence model: PMID 9023104]
Other statements:
- YNCL0007W (located in cytosol) [curator inference: PMID 9023104]